Lipoarabinomannan as a Point-of-Care Assay for Diagnosis of Tuberculosis: How Far Are We to Use It?
Lipoarabinomannan as a Point-of-Care Assay for Diagnosis of Tuberculosis: How Far Are We to Use It?. Julio Flores, et al. Front Microbiol. 2021;12:638047. PMC8081860, F3

LAM-induced regulation of the innate immune cells. (A) Interaction of LAM with TLR-2 in human alveolar epithelial cells, the classical pathway of TLR activation is mediated by MyD88 and TIRAP phosphorylation. Downstream, IRAK and TRAF molecules are phosphorylated to induce p38 and ERK1/2 activation, which are involved in pro-IL-37 production. IL-37 maturation requires caspase 1 (casp-1), IL-37 forms a complex with Smad3 that is translocated into the nucleus to suppress the inflammatory response. (B) LAM is inserted into the lactosylceramide (LacCer)-enriched lipid rafts or it can be recognized by the CD11b/CD18 complex. When LAM is inserted in the cell membrane, the recruitment of hematopoietic cell kinase (Hck) by Lyn kinase is inhibited. Moreover, LAM regulates the phosphorylation of vav and, consequently, there is a downregulation of ras-related protein (Rab27a), limiting the traffic of azurophilic granules by GTP hydrolysis blockade. Thus, in neutrophils, LAM favors a negative regulation characterized by low production of myeloperoxidase (MPO), NADPH oxidase, LAMP3, and impaired intracellular calcium flux. (C) CD11b/CD18 expressed on the cell surface of eosinophils interact with LAM, blocking the TLR-2 mediated cell activation and consequently the inflammatory cytokine (TNF, IL-1Ra, IL-6, and IL-8) production is limited. The figure was created in BioRender.

Candidate Homo sapiens genes, from OCR of the figure and alias matching: TLR2, TIRAP, MYD88, CASP1, SMAD3, LYN, MPO, LAMP3, RAB27A, TNF
Candidate Mus musculus genes, from OCR of the figure and alias matching: Tlr2, Tirap, Myd88, Casp1, Smad3, Lyn, Mpo, Lamp3, Rab27a, Tnf
